MNXR170637: reaction in the MetaNetX namespace

Reaction: [Rab1 protein]-O-phosphocholine-L-serine + H2O = [Rab1 protein]-L-serine + phosphocholine
Not balanced or not checked.

The same reaction in each source database:
- Rhea 56084: [Rab1 protein]-O-phosphocholine-L-serine + H2O = [Rab1 protein]-L-serine + phosphocholine + H(+)
